Relations of Homo sapiens SLC44A4 in Comparative Toxicogenomics Database, through Pathway Commons
Gene-to-gene relations here were derived automatically, often by joining two papers through a shared chemical. They need not mean that one gene acts on the other.

SLC44A4 has its expression controlled by HIF1A [PMID 34998824].
SLC44A4 is affected by CGP 52608 [PMID 28238834]; Licochalcone B [PMID 33647349]; Resveratrol [PMID 23557933]; Selenium [PMID 19244175]; aristolochic acid A [PMID 33212167]; asbestos [PMID 17297452]; bis(2-chloroethyl) sulfide [PMID 25102026]; bisphenol A [PMID 31601247]; butan-1-ol [PMID 29432896]; cadmium atom [PMID 24376830]; calcitriol [PMID 21592394]; chloropicrin [PMID 26352163, 28476498]; cyclosporin A [PMID 25562108]; desferrioxamine B [PMID 34998824]; dioxygen [PMID 34998824]; fonofos [PMID 22847954]; hydrogen peroxide [PMID 21179406, 23410634]; menadione [PMID 23410634]; parathion [PMID 22847954]; terbufos [PMID 22847954]; tert-butyl hydroperoxide [PMID 23410634]; testosterone [PMID 21592394]; urethane [PMID 28818685].
SLC44A4 is in a complex with RORA.